Valine
Rattus norvegicus, Comparative Toxicogenomics Database, MeSH D014633

Interactions in context:
- [bafilomycin A1 co-treated with EGF protein] results in decreased abundance of Valine (PMID 22689575)
- Cycloheximide inhibits the reaction [[bafilomycin A1 co-treated with EGF protein] results in decreased abundance of Valine] (PMID 22689575)

Effects on cell and tissue processes:
- [5-hydroxypyrazinoic acid affects amino acid biosynthetic process] which results in decreased abundance of Valine, in Serum (PMID 28425350)
- [colistinmethanesulfonic acid affects amino acid biosynthetic process] which results in decreased abundance of Valine, in Kidney (PMID 35189178)
- [colistinmethanesulfonic acid affects amino acid biosynthetic process] which results in decreased abundance of Valine, in Liver (PMID 35189178)
- [methylmercuric chloride affects amino acid biosynthetic process] which results in decreased abundance of Valine, in Feces (PMID 31918252)
- [Pyrazinamide affects amino acid biosynthetic process] which results in decreased abundance of Valine, in Serum (PMID 28425350)
- [pyrazinoic acid affects amino acid biosynthetic process] which results in decreased abundance of Valine, in Serum (PMID 28425350)
- [Amiodarone affects amino acid metabolic process] which results in decreased abundance of Valine, in Liver (PMID 32084307)
- [Amiodarone affects amino acid metabolic process] which results in decreased abundance of Valine, in Serum (PMID 32084307)
- [Benzo(a)pyrene affects amino acid metabolic process] which results in increased abundance of Valine, in Lung (PMID 36736873)
- [Carticaine affects amino acid metabolic process] which results in increased abundance of Valine, in Schwann Cells, Cell Line, Transformed (PMID 39580065)
- [Clay affects amino acid metabolic process] which results in decreased abundance of Valine, in Kidney (PMID 34517062)
- [Clay affects amino acid metabolic process] which results in increased abundance of Valine, in Serum (PMID 34517062)
- [Clay affects amino acid metabolic process] which results in increased abundance of Valine, in Liver (PMID 34517062)
- [daidzein affects amino acid metabolic process] which results in decreased abundance of Valine, in Plasma (PMID 39954026)
- [ershiwuwei shanhu affects amino acid metabolic process] which results in decreased abundance of Valine, in Liver (PMID 34517062)
- [ershiwuwei shanhu affects amino acid metabolic process] which results in decreased abundance of Valine, in Kidney (PMID 34517062)
- [Lidocaine affects amino acid metabolic process] which results in decreased abundance of Valine, in Schwann Cells, Cell Line, Transformed (PMID 39580065)
- [[Polychlorinated Biphenyls results in increased abundance of [Polychlorinated Biphenyls co-treated with Chlorodiphenyl (54% Chlorine)]] which affects amino acid metabolic process] which results in increased abundance of Valine, in Plasma (PMID 34994547)
- [triptolide affects amino acid metabolic process] which results in increased abundance of Valine, in Serum (PMID 33832337)
- [Carticaine affects amino acid transport] which results in increased secretion of Valine, in Schwann Cells, Cell Line, Transformed (PMID 39580065)
- [Lidocaine affects amino acid transport] which results in increased secretion of Valine, in Schwann Cells, Cell Line, Transformed (PMID 39580065)
- [Tetrachlorodibenzodioxin affects cellular metabolic process] which results in increased secretion of Valine, in Kidney Tubules, Proximal, Epithelial Cells (PMID 33387578)
- [[Dietary Sucrose co-treated with lard] affects metabolic process] which results in increased abundance of Valine, in Serum (PMID 32581811)
- nuciferine inhibits the reaction [[[Dietary Sucrose co-treated with lard] affects metabolic process] which results in increased abundance of Valine], in Serum (PMID 32581811)
- [Triclosan affects metabolic process] which results in increased abundance of Valine, in Cecum (PMID 38052405)
- [Doxorubicin affects valine metabolic process] which results in decreased abundance of Valine, in Serum (PMID 34273911)
- [Isoproterenol affects valine metabolic process] which results in increased abundance of Valine, in Heart (PMID 32924446)
- [Vorinostat affects valine metabolic process] which results in decreased abundance of Valine, in Serum (PMID 28084089)
